Protein lipoylation via endogenous pathway in Staphylococcus saprophyticus subsp. saprophyticus (strain ATCC 15305 / DSM 20229 / NCIMB 8711 / NCTC 7292 / S-41)

Class: Protein modification

Sub-pathway: protein N(6)-(lipoyl)lysine from octanoyl-[acyl-carrier-protein]
Member: Lipoyl synthase, gene lipA (SSP1850), UniProt Q49W64, EC 2.8.1.8
  [[Fe-S] cluster scaffold protein carrying a second [4Fe-4S](2+) cluster] + N(6)-octanoyl-L-lysyl-[protein] + 2 oxidized [2Fe-2S]-[ferredoxin] + 2 S-adenosyl-L-methionine + 4 H(+) = [[Fe-S] cluster scaffold protein] + N(6)-[(R)-dihydrolipoyl]-L-lysyl-[protein] + 4 Fe(3+) + 2 hydrogen sulfide + 2 5'-deoxyadenosine + 2 L-methionine + 2 reduced [2Fe-2S]-[ferredoxin] [RHEA:16585]
  Cofactors: [4Fe-4S] cluster
  Location: Cytoplasm
  Evidence for the pathway: by sequence model
